EC 2.1.1.393: ajmaline N-methyltransferase

Class: Transferases (EC 2.-.-.-) > Transferring one-carbon groups (EC 2.1.-.-) > Methyltransferases (EC 2.1.1.-)
Reaction catalysed:
- ajmaline + S-adenosyl-L-methionine = 4-methylajmaline + S-adenosyl-L-homocysteine + H(+)
Rhea reactions: norajmaline + S-adenosyl-L-methionine = 4-methylnorajmaline + S-adenosyl-L-homocysteine + H(+) (RHEA:79627); ajmaline + S-adenosyl-L-methionine = 4-methylajmaline + S-adenosyl-L-homocysteine + H(+) (RHEA:79631)
Comments:
- Isolated from the plant Rauvolfia serpentina (Indian snakeroot).
- The enzyme can also methylate norajmaline, with lower activity.
Pathways recorded on its proteins:
- Alkaloid biosynthesis; ajmaline biosynthesis (1)

Swiss-Prot proteins (1 in 1 organisms):
- Rauvolfia serpentina (Serpentine wood) (Ophioxylon serpentinum): ANMT (A0A075D654)
